obs (ZFIN:ZDB-GENE-070117-2236)
GO-CAM causal activity model. Organism: Danio rerio.

Annotated activities:
- ZDB-GENE-070117-2236 acts causally upstream of or within pigmentation [PMID 9007256]
- ZDB-GENE-070117-2236 acts causally upstream of or within developmental pigmentation [PMID 9007256]